EC 2.7.4.6: nucleoside-diphosphate kinase (BRENDA) (part 9 of 14)
Reaction: ATP + nucleoside diphosphate = ADP + nucleoside triphosphate

Subunits:
- NDPK1 is a short enzyme isoform, whereas NDPK2 is a long one containing a DM10 motif; Trypanosoma cruzi strain CL Brener [Miranda 2008a]
- a basic amino acid at residue 114 is responsible for the stabilization of subunit assembly; Halobacterium salinarum [Ishibashi 2009]
- binds to cellular proteins of 70, 65, 60, or 50 kDa which modulate specificity; Mycolicibacterium smegmatis [Shankar 1997]
- enzyme interacts with G protein betagamma complex. Receptor-independent activation of G proteins via enzyme isoform B/G protein betagamma complexes requires the intermediate phosphorylation of G protein subunit beta at H266; Rattus norvegicus [Hippe 2007]
- interaction of enzyme with catalase isoform Cat-1; Neurospora crassa [Yoshida 2006a]
- mutant G114R runs faster on SDS-PAGE than wild-type; Halobacterium salinarum [Ishibashi 2007]
- overview on enzyme structure; Drosophila melanogaster, Homo sapiens, Rattus norvegicus, Bos taurus, Dictyostelium discoideum, Myxococcus xanthus [Janin 2002]
- peptide mapping by MALDI-TOF mass spectrometry, detailed overview; Merluccius merluccius, Merluccius capensis, Merluccius senegalensis, Merluccius polli, Merluccius paradoxus, Merluccius hubbsi, Merluccius gayi, Merluccius australis polylepis, Merluccius australis australis, Merluccius productus, Merluccius bilinearis, Macruronus novaezelandiae [Carrera 2007]
- recombinant nucleoside-diphosphate kinase interacts with uracil DNA-glycosylase Ung in specific and direct manner. The interaction significantly augments Ung catalytic activity; Escherichia coli [Goswami 2006]
- stable in NaCl between 0 and 3.5 M; Natrialba magadii [Polosina 2002]
- structure modeling of wild-type and mutant enzyme, overview; Pseudomonas sp., Halomonas sp. #593 [Tokunaga 2008a]
- the asymmetric enzyme unit is made of three molecules, each of which consists of a four-stranded anti-parallel beta-sheets and seven alpha-helices, the simulated nucleotide-binding active site is conserved, structure analysis and modelling, overview; Drosophila melanogaster [Qian 2014]
- the cytosolic enzyme, fused to GFP, generates large granules that depend on its quaternary, oligomeric structure, overview; Trypanosoma cruzi [Pereira 2014]
- the enzyme has a molecular weight of 60-120 kDa; Pseudomonas fluorescens [Mailloux 2008]
- the intersubunit salt bridge Arg80-Asp93 contributes to the thermal stability of the hexamer; Mycobacterium tuberculosis [Georgescauld 2014]
- three-dimensional structure of NDPK B complexed with a heterotrimeric G protein, NDPK B/Gbetagamma complex formation, structure, and mode of action, overview; Rattus norvegicus, Homo sapiens [Wieland 2007]
- three-dimensional structure structure modeling; Chromohalobacter salexigens, Halomonas sp. [Tokunaga 2014]
- x * 14400, SDS-PAGE; Mycobacterium tuberculosis [Chopra 2003]
- x * 15000, SDS-PAGE; Escherichia coli [Fischbach 2003]
- x * 16000, deduced from gene sequence; Escherichia coli [Saeki 1974]
- x * 16500, SDS-PAGE; Escherichia coli [Hama 1991]
- x * 16500, isoform NDPK3, calculated from amino acid sequence; Pisum sativum [Haque 2010]
- x * 16800, NDK-1, SDS-PAGE; Mayetiola destructor [Wang 2018]
- x * 16810, about, MALDI-TOF mass spectrometry; Macruronus novaezelandiae [Carrera 2007]
- x * 1700, SDS-PAGE; Homo sapiens [Lam 1986]
- x * 17000, SDS-PAGE; Sus scrofa [Lascu 1981]
- x * 17200, isoform beta, x * 17300, isoform alpha, deduced from gene sequence, major form is alpha; Rattus norvegicus [Fukuchi 1994]
- x * 17400, calculated from the deduced amino acid sequence; Brassica rapa subsp. oleifera [Shin 2004]
- x * 17400, isozyme NDPK2, calculated from amino acid sequence; Oryza sativa [Kihara 2011]
- x * 17600, low-molecular weight isoform NDPK2, calculated from amino acid sequence; Pisum sativum [Haque 2010]
- x * 17800, about, MALDI-TOF mass spectrometry; Merluccius gayi, Merluccius australis australis [Carrera 2007]
- x * 17810, about, MALDI-TOF mass spectrometry; Merluccius hubbsi, Merluccius australis polylepis [Carrera 2007]
- x * 17820, about, MALDI-TOF mass spectrometry; Merluccius bilinearis [Carrera 2007]
- x * 17870, about, MALDI-TOF mass spectrometry; Merluccius productus [Carrera 2007]
- x * 17900, isozyme NDPK1, calculated from amino acid sequence; Oryza sativa [Kihara 2011]
- x * 18000, SDS-PAGE; Saccharum officinarum, Columba livia, Mycolicibacterium smegmatis, Pseudopotamilla occelata [Moisyadi 1994, Lambeth 1997, Shankar 1997, Yamaguchi 2016]
- x * 18000, isozyme NDPK3, calculated from amino acid sequence; Oryza sativa [Kihara 2011]
- x * 18500, high-molecular weight isoform NDPK2, calculated from amino acid sequence; Pisum sativum [Haque 2010]
- x * 18500, mature form, SDS-PAGE, x * 25000, precursor form, SDS-PAGE; Pisum sativum [Sharma 2007]
- x * 18590, about, MALDI-TOF mass spectrometry; Merluccius capensis, Merluccius senegalensis, Merluccius paradoxus [Carrera 2007]
- x * 18600, SDS-PAGE, x * 18675, mass spectrometry, recombinant protein including 19 amino acid extension; Leishmania major [de Oliveira 2006]
- x * 18600, about, MALDI-TOF mass spectrometry; Merluccius merluccius, Merluccius polli [Carrera 2007]
- x * 19300, SDS-PAGE of recombinant protein including His-tag; Solanum chacoense [Dorion 2006]
- x * 21500, SDS-PAGE; Xenopus laevis [Buczynski 1990]
- x * 25000, SDS-PAGE; Penaeus vannamei [Liu 2017]
- x * 25000, precursor protein, x * 18500, and x * 17400, mature enzyme forms; Pisum sativum [Sharma 2007]
- x * 25500, calculated from the deduced amino acid sequence; Brassica rapa subsp. oleifera [Shin 2004]
- x * 25700, calculated from the deduced amino acid sequence; Brassica rapa subsp. oleifera [Shin 2004]
- x * 36000, SDS-PAGE under non-reducing conditions; Rattus norvegicus [Hemmerich 1992a]
- x * 41800, SDS-PAGE; Trypanosoma cruzi [Los Milagros Camara 2017]
- x * about 15000, SDS-PAGE; Mycobacterium tuberculosis [Sun 2010]
- dimer; Vibrio cholerae [Lim 2020]
- dimer (2 * 15137); Halomonas sp. [Yonezawa 2007]
- dimer (2 * 15592); Halomonas sp. #593 [Tokunaga 2008a]
- dimer (2 * 18160, calculated. Wild-type enzyme is a hexamer at 25°C and dissociates to dimer at 35°C in low salt medium); Halobacterium salinarum [Ishibashi 2007]
- dimer (G114S mutant behaves similarly to wild-type enzyme, dissociating a dimer); Halobacterium salinarum [Ishibashi 2009]
- dimer (folded His-tagged enzyme isolated from Escherichia coli forms a hexamer in both 0.2 M and 3.8 M NaCl at 30 °C, while the native enzyme purified from Halobacterium salinarum dissociates to dimer in 0.2 M NaCl); Halobacterium salinarum [Ishibashi 2004]
- dimer (light scattering and chemical cross-linking experiments); Halomonas sp. [Yonezawa 2007]
- dimer (tertiary structure homology modelling of wild-type and mutant enzymes using the tetrameric structure of mutagenized HaNDK, PDB ID 3VGU); Pseudoalteromonas sp. [Yonezawa 2015]
- dimer (the sequence of amino acids A-Y-F-F-E-E-S-E of HaNDK is involved in the tetrameric assembly); Halomonas sp. #593 [Tokunaga 2008b]
- dimer (wild-type enzyme); Chromohalobacter salexigens, Halomonas sp., Halomonas sp. 593 [Tokunaga 2014, Lim 2020]
- dimer Lys33 is a key residue for maintaining dimer interaction when RTR residues are truncated but is not sufficient to keep efficient enzymatic reaction of the C-terminally truncated mutant enzyme; Acinetobacter baumannii [Hu 2015]
- hexamer; Mycobacterium tuberculosis, Acanthamoeba polyphaga Mimivirus, Arabidopsis thaliana [Kumar 2005, Jeudy 2006, Shen 2008, Georgescauld 2014]
- hexamer (2 * 18160, calculated. Wild-type enzyme is a hexamer at 25°C and dissociates to dimer at 35°C in low salt medium. Mutant G114R maintains hexameric structure at both 25 and 35°C); Halobacterium salinarum [Ishibashi 2007]
- hexamer (6 * 16000, isozyme I, SDS-PAGE); Spinacia oleracea [Nomura 1991]
- hexamer (6 * 16500); Mycobacterium tuberculosis [Tiwari 2004]
- hexamer (6 * 17000, SDS-PAGE); Sus scrofa [Huitorel 1984]
- hexamer (6 * 17000, about); Rattus norvegicus [Orlov 2007]
- hexamer (6 * 17000, crystal structure analysis); Oryza sativa [Huang 2005]
- hexamer (6 * 17000-21000, the cytosolic isozymes form heterohexameric complexes); Rattus norvegicus, Homo sapiens [Wieland 2007]
- hexamer (6 * 17300, SDS-PAGE); Saccharomyces pastorianus [Palmieri 1973]
- hexamer (6 * 17860, high speed sedimentation equilibrium in 4 M guanidinium chloride); Saccharomyces pastorianus [Palmieri 1973]
- hexamer (6 * 18000, SDS-PAGE); Avena sativa [Sommer 1994]
- hexamer (6 * 18000, SDS-PAGE, isozyme II); Spinacia oleracea [Nomura 1991]
- hexamer (6 * 23000, SDS-PAGE); Natrialba magadii [Polosina 2002, Polosina 1998]
- hexamer (G114K mutant has a hexameric structure under low salt concentration of non-denaturing PAGE condition); Halobacterium salinarum [Ishibashi 2009]
- hexamer (MgATP promotes correct folding and association, but MgATP does not shift the equilibrium between the folding intermediate and the native monomer in the presence of 2-3 M urea. The molten globule folding intermediate can bind ATP and be autophosphorylated); Homo sapiens [Mocan 2007]
- hexamer (based on crystallographic symmetry, the enzyme forms a hexamer which is arranged as a trimer of dimers); Aspergillus fumigatus [Nguyen 2020]
- hexamer (crystal structure); Dictyostelium discoideum [Schneider 2001]
- hexamer (crystal structure analysis); Penaeus vannamei [Lopez-Zavala 2014]
- hexamer (erythrocyte: different heterohexamers of isoforms A,B, main form is 3 * A + 3 * B, placenta: pure isoform B and heteromeric 1:1 mixture of isoforms A,B, SDS-PAGE); Homo sapiens [Kim 2001]
- hexamer (exists as a hexamer that is composed of two SDS-stable trimers interacting in a back-to-back association); Bacillus anthracis [Misra 2009]
- hexamer (folded His-tagged enzyme isolated from Escherichia coli forms a hexamer in both 0.2 M and 3.8 M NaCl at 30 °C, while the native enzyme purified from Halobacterium salinarum dissociates to dimer in 0.2 M NaCl); Halobacterium salinarum [Ishibashi 2004]
- hexamer (monomers are arranged as trimers of dimers, crystal structure analysis); Pisum sativum [Johansson 2004]
- hexamer (native enzyme); Halobacterium salinarum [Ishibashi 2012]
- hexamer (present as a hexamer under a wide range of salt concentrations (0.2-4 M NaCl)); Haloarcula sinaiiensis, Haloarcula quadrata [Yamamura 2009]
- hexamer (wild-type enzyme, but not catalytically inactive H118C mutant isozyme NDPKB, undergoes dynamic self-assembly into ordered 20-25 nm diameter filaments in vitro. Self-assembly is nucleoside triphosphate dependent, GTP being most effective at promoting polymer formation, polymerization also depends on formation of a phosphoryl-His intermediate of the enzyme, mechanism, overview); Homo sapiens [Morin-Leisk 2008]
- hexamer (x * 19000 + x * 20500, SDS-PAGE); Homo sapiens [Presecan 1989]
- hexamer (x-ray crystallography); Homo sapiens, Acanthamoeba polyphaga Mimivirus, Mycobacterium tuberculosis [Schlattner 2009, Jeudy 2009, Georgescauld 2013]
- homodimer (2 * 15137, calculated from amino acid sequence); Halomonas sp. #593 [Arai 2012]
- homodimer (2 * 15159, calculated from amino acid sequence); Chromohalobacter salexigens [Tokunaga 2010]
- homohexamer (6 * 18675, dynamic light scattering); Leishmania major [Tonoli 2009]
- homohexamer (assembled as a trimer of basic dimeric units); Halobacterium salinarum [Ishibashi 2013]
- homotetramer (4 * 17000, isoforms NDPK In and NDPK IIpn, gel filtration); Avena sativa [Hetmann 2009]
- monomer (enzyme mutant C139S); Chromohalobacter salexigens, Halomonas sp. [Tokunaga 2014]
- oligomer (x * 15000, SDS-PAGE); Pseudomonas fluorescens [Mailloux 2008]
- tetramer; Pseudomonas sp., Pseudomonas aeruginosa, Burkholderia thailandensis, Neisseria gonorrhoeae, Acinetobacter baumannii, Campylobacter jejuni subsp. jejuni, Helicobacter pylori [Tokunaga 2008a, Lim 2020]
- tetramer (4 * 15000, SDS-PAGE); Streptomyces coelicolor [Brodbeck 1996]
- tetramer (4 * 15000, about); Pseudomonas sp. [Yonezawa 2007]
- tetramer (4 * 15000, calculated from the deduced amino acid sequence, SDS-PAGE, native mass by gel filtration); Thermus thermophilus [Takeishi 2003]
- tetramer (4 * 16000, crystal structure); Myxococcus xanthus [Williams 1993]
- tetramer (4 * 17000, about, SDS-PAGE); Leishmania amazonensis [Kolli 2008]
- tetramer (4 * 17000-18000, SDS-PAGE); Saccharomyces cerevisiae [Jong 1991]
- tetramer (4 * 18000, SDS-PAGE under reducing conditions); Rattus norvegicus [Hemmerich 1992a]
- tetramer (mutant enzyme E134A); Halomonas sp. 593 [Lim 2020]
- tetramer (the enzyme exists predominantly in form of tetramer in solution. The tetrameric form with dimer-dimer interaction is crucial for its function. The dimeric enzyme form loses the kinase activity and is lethal for Aspergillus fumigatus); Aspergillus fumigatus [Hu 2019]
- tetramer (the enzyme shows a tetrameric quaternary structure, the relative orientation of interacting dimers facing either the convex or the concave side of their central sheet, overview); Escherichia coli [Moynie 2007b]
- tetramer (the sequence of amino acids A-Y-F-F-AA-T-E of PaNDK is involved in the tetrameric assembly); Pseudomonas sp. [Tokunaga 2008b]
- trimer (gel filtration and analytical ultracentrifugation); Drosophila melanogaster [Qian 2014]
- trimer (in solution); Penaeus vannamei [Lopez-Zavala 2014]

References:
[Lascu 1981] Lascu, I.; Duc, M.; Cristea, A. Rapid large-scale purification of pig heart nucleoside diphosphate kinase by affinity chromatography on Cibacron Blue 3G-A Sepharose (1981), Anal. Biochem., 113, 207-211.
[Lam 1986] Lam, S.C.T.; Packham, M.A. Isolation and kinetic studies of nucleoside diphosphokinase from human platelets and effects of cAMP phosphodiesterase inhibitors (1986), Biochem. Pharmacol., 35, 4449-4455.
[Presecan 1989] Presecan, E.; Vonica, A.; Lascu, I. Nucleoside diphosphate kinase from human erythrocytes: purification, molecular mass and subunit structure (1989), FEBS Lett., 250, 629-632.
[Huitorel 1984] Huitorel, P.; Simon, C.; Pantaloni, D. Nucleoside diphosphate kinase from brain. Purification and effect on microtubule assembly in vitro (1984), Eur. J. Biochem., 144, 233-241.
[Hemmerich 1992a] Hemmerich, S.; Pecht, I. Oligomeric structure and autophosphorylation of nucleoside diphosphate kinase from rat mucosal mast cells (1992), Biochemistry, 31, 4580-4587.
[Buczynski 1990] Buczynski, G.; Potter, R.L. Nucleoside diphosphate kinase from Xenopus oocytes; partial purification and characterization (1990), Biochim. Biophys. Acta, 1041, 296-304.
[Nomura 1991] Nomura, T.; Fukui, T.; Ichikawa, A. Purification and characterization of nucleoside diphosphate kinase from spinach leaves (1991), Biochim. Biophys. Acta, 1077, 47-55.
[Moisyadi 1994] Moisyadi, S.; Dharmasiri, S.; Harrington, H.M.; Lukas, T.J. Characterization of a low molecular mass autophosphorylating protein in cultured sugarcane cells and its identification as a nucleoside diphosphate kinase (1994), Plant Physiol., 104, 1401-1409.
[Sommer 1994] Sommer, D.; Song, P.S. A plant nucleoside diphosphate kinase homologous to the human Nm23 gene product: purification and characterization (1994), Biochim. Biophys. Acta, 1222, 464-470.
[Jong 1991] Jong, A.Y.; Ma, J.J. Saccharomyces cerevisiae nucleoside-diphosphate kinase: purification, characterization, and substrate specificity (1991), Arch. Biochem. Biophys., 291, 241-246.
[Palmieri 1973] Palmieri, R.; Yue, R.H.; Jacobs, H.K.; Maland, L.; Wu, L.; Kuby, S.A. Nucleoside triphosphate-nucleoside diphosphate transphosphorylase (nucleoside diphosphokinase). 3. Subunit structure of the crystalline enzyme from brewers yeast (1973), J. Biol. Chem., 248, 4486-4499.
[Saeki 1974] Saeki, T.; Hori, M.; Umezawa, H. Kinetic studies on the inhibition of nucleoside diphosphate kinase by desdanine (1974), J. Biochem., 76, 623-629.
[Williams 1993] Williams, R.L.; Oren, D.A.; Muñoz-Dorado, J.; Inoue, S.; Inoue, M.; Arnold, E. Crystal structure of Myxococcus xanthus nucleoside diphosphate kinase and its interaction with a nucleotide substrate at 2.0 A resolution (1993), J. Mol. Biol., 234, 1230-1247.
[Hama 1991] Hama, H.; Almaula, N.; Lerner, C.G.; Inouye, S.; Inoue, M. Nucleoside diphosphate kinase from Escherichia coli; its overproduction and sequence comparison with eukaryotic enzymes (1991), Gene, 105, 31-36.
[Schneider 2001] Schneider, B.; Babolat, M.; Xu, Y.W.; Janin, J.; Veron, M.; Deville-Bonne, D. Mechanism of phosphoryl transfer by nucleoside diphosphate kinase pH dependence and role of the active site Lys16 and Tyr56 residues (2001), Eur. J. Biochem., 268, 1964-1971.
[Brodbeck 1996] Brodbeck, M.; Rohling, A.; Wohlleben, W.; Thompson, C.J.; Susstrunk, U. Nucleoside-diphosphate kinase from Streptomyces coelicolor (1996), Eur. J. Biochem., 239, 208-213.
[Polosina 2002] Polosina, Y.; Zamyatkin, D.F.; Kostyukova, A.S.; Filimonov, V.; Fedorov, O.V. Stability of Natrialba magadii NDP kinase: Comparisons with other halophilic proteins (2002), Extremophiles, 6, 135-142.
[Polosina 1998] Polosina, Y.Y.; Jarrell, K.F.; Fedorov, O.V.; Kostyukova, A.S. Nucleoside diphosphate kinase from haloalkaliphilic archaeon Natronobacterium magadii: purification and characterization (1998), Extremophiles, 2, 333-338.
[Lambeth 1997] Lambeth, D.O.; Mehus, J.G.; Ivey, M.A.; Milavetz, B.I. Characterization and cloning of a nucleoside-diphosphate kinase targeted to matrix of mitochondria in pigeon (1997), J. Biol. Chem., 272, 24604-24611.
[Kim 2001] Kim, S.Y.; Song, E.J.; Chang, K.H.; Kim, E.; Chae, S.K.; Lee, H.; Lee, K.J. Oligomeric structures determine the biochemical characteristics of human nucleoside diphosphate kinases (2001), J. Biochem. Mol. Biol., 34, 355-364.
[Shankar 1997] Shankar, S.; Hershberger, C.D.; Chakrabarty, A.M. The nucleoside diphosphate kinase of Mycobacterium smegmatis: identification of proteins that modulate specificity of nucleoside triphosphate synthesis by the enzyme (1997), Mol. Microbiol., 24, 477-487.
[Fukuchi 1994] Fukuchi, T.; Shimada, N.; Hanai, N.; Ishikawa, N.; Watanabe, K.; Kimura, N. Recombinant rat nucleoside diphosphate kinase isoforms (alpha and beta): purification, properties and application to immunological detection of native isoforms in rat tissues (1994), Biochim. Biophys. Acta, 1205, 113-122.
[Janin 2002] Janin, J.; Deville-Bonne, D. Nucleoside-diphosphate kinase: structural and kinetic analysis of reaction pathway and phosphohistidine intermediate (2002), Methods Enzymol., 354, 118-134.
[Takeishi 2003] Takeishi, S.; Nakagawa, N.; Maoka, N.; Kihara, M.; Moriguchi, M.; Masui, R.; Kuramitsu, S. Crystallization and preliminary X-ray diffraction studies of nucleoside diphosphate kinase from Thermus thermophilus HB8 (2003), Acta Crystallogr. Sect. D, 59, 1843-1845.
[Fischbach 2003] Fischbach, M.A.; Settleman, J. Specific biochemical inactivation of oncogenic Ras proteins by nucleoside diphosphate kinase (2003), Cancer Res., 63, 4089-4094.
[Chopra 2003] Chopra, P.; Singh, A.; Koul, A.; Ramachandran, S.; Drlica, K.; Tyagi, A.K.; Singh, Y. Cytotoxic activity of nucleoside diphosphate kinase secreted from Mycobacterium tuberculosis (2003), Eur. J. Biochem., 270, 625-634.
[Tiwari 2004] Tiwari, S.; Kishan, K.V.; Chakrabarti, T.; Chakraborti, P.K. Amino acid residues involved in autophosphorylation and phosphotransfer activities are distinct in nucleoside diphosphate kinase from Mycobacterium tuberculosis (2004), J. Biol. Chem., 279, 43595-43603.
[Huang 2005] Huang, J.Y.; Chang, T.; Chang, C.Y.; Chen, C.J. Crystal structure of nucleoside diphosphate kinase required for coleoptile elongation in rice (Oryza sativa L.) (2005), J. Struct. Biol., 150, 309-318.
[Shin 2004] Shin, D.H.; In, J.G.; Lim, Y.P.; Hasunuma, K.; Choi, K.S. Molecular cloning and characterization of nucleoside diphosphate (NDP) kinases from Chinese cabbage (Brassica campestris) (2004), Mol. Cells, 17, 86-94.
[Kumar 2005] Kumar, P.; Verma, A.; Saini, A.K.; Chopra, P.; Chakraborti, P.K.; Singh, Y.; Chowdhury, S. Nucleoside diphosphate kinase from Mycobacterium tuberculosis cleaves single strand DNA within the human c-myc promoter in an enzyme-catalyzed reaction (2005), Nucleic Acids Res., 33, 2707-2714.
[Johansson 2004] Johansson, M.; Mackenzie-Hose, A.; Andersson, I.; Knorpp, C. Structure and mutational analysis of a plant mitochondrial nucleoside diphosphate kinase. Identification of residues involved in serine phosphorylation and oligomerization (2004), Plant Physiol., 136, 3034-3042.
[Hippe 2007] Hippe, H.J.; Luedde, M.; Lutz, S.; Koehler, H.; Eschenhagen, T.; Frey, N.; Katus, H.A.; Wieland, T.; Niroomand, F. Regulation of cardiac cAMP synthesis and contractility by nucleoside diphosphate kinase B/G protein beta gamma dimer complexes (2007), Circ. Res., 100, 1191-1199.
[Yoshida 2006a] Yoshida, Y.; Ogura, Y.; Hasunuma, K. Interaction of nucleoside diphosphate kinase and catalases for stress and light responses in Neurospora crassa (2006), FEBS Lett., 580, 3282-3286.
[Ishibashi 2007] Ishibashi, M.; Tatsuda, S.; Izutsu, K.; Kumeda, K.; Arakawa, T.; Tokunaga, M. A single Gly114Arg mutation stabilizes the hexameric subunit assembly and changes the substrate specificity of halo-archaeal nucleoside diphosphate kinase (2007), FEBS Lett., 581, 4073-4079.
[Yonezawa 2007] Yonezawa, Y.; Izutsu, K.; Tokunaga, H.; Maeda, H.; Arakawa, T.; Tokunaga, M. Dimeric structure of nucleoside diphosphate kinase from moderately halophilic bacterium: contrast to the tetrameric Pseudomonas counterpart (2007), FEMS Microbiol. Lett., 268, 52-58.
[Jeudy 2006] Jeudy, S.; Claverie, J.M.; Abergel, C. The nucleoside diphosphate kinase from mimivirus: a peculiar affinity for deoxypyrimidine nucleotides (2006), J. Bioenerg. Biomembr., 38, 247-254.
[Goswami 2006] Goswami, S.C.; Yoon, J.H.; Abramczyk, B.M.; Pfeifer, G.P.; Postel, E.H. Molecular and functional interactions between Escherichia coli nucleoside-diphosphate kinase and the uracil-DNA glycosylase Ung (2006), J. Biol. Chem., 281, 32131-32139.
[Sharma 2007] Sharma, R.; Soll, J.; Boelter, B. Import and localisation of nucleoside diphosphate kinase 2 in chloroplasts (2007), J. Plant Res., 120, 451-456.
[Dorion 2006] Dorion, S.; Matton, D.P.; Rivoal, J. Characterization of a cytosolic nucleoside diphosphate kinase associated with cell division and growth in potato (2006), Planta, 224, 108-124.
[de Oliveira 2006] de Oliveira, A.H.; Ruiz, J.C.; Cruz, A.K.; Greene, L.J.; Rosa, J.C.; Ward, R.J. Expression in E. coli and purification of the nucleoside diphosphate kinase b from Leishmania major (2006), Protein Expr. Purif., 49, 244-250.
[Mocan 2007] Mocan, I.; Georgescauld, F.; Gonin, P.; Thoraval, D.; Cervoni, L.; Giartosio, A.; Dabernat-Arnaud, S.; Crouzet, M.; Lacombe, M.; Lascu, I. Protein phosphorylation corrects the folding defect of the neuroblastoma (S120G) mutant of human nucleoside diphosphate kinase A/Nm23-H1 (2007), Biochem. J., 403, 149-156.
[Orlov 2007] Orlov, N.I.a.; Ishijima, Y.; Orlov, D.N.; Orlova, T.G.; Burstein, E.A.; Kimura, N. Investigation of chimerical and tagged forms of recombinant rat nucleoside diphosphate kinases alpha and beta. Interaction with rhodopsin-transducin complex and thermal stability (2007), Biochemistry (Moscow), 72, 835-842.
[Morin-Leisk 2008] Morin-Leisk, J.; Lee, T.H. Nucleotide-dependent self-assembly of nucleoside diphosphate kinase (NDPK) in vitro (2008), Biochim. Biophys. Acta, 1784, 2045-2051.
[Shen 2008] Shen, Y.; Han, Y.J.; Kim, J.I.; Song, P.S. Arabidopsis nucleoside diphosphate kinase-2 as a plant GTPase activating protein (2008), BMB Rep., 41, 645-650.
[Mailloux 2008] Mailloux, R.J.; Darwich, R.; Lemire, J.; Appanna, V. The monitoring of nucleotide diphosphate kinase activity by blue native polyacrylamide gel electrophoresis (2008), Electrophoresis, 29, 1484-1489.
[Miranda 2008a] Miranda, M.R.; Canepa, G.E.; Bouvier, L.A.; Pereira, C.A. Trypanosoma cruzi: multiple nucleoside diphosphate kinase isoforms in a single cell (2008), Exp. Parasitol., 120, 103-107.
[Tokunaga 2008a] Tokunaga, H.; Ishibashi, M.; Arisaka, F.; Arai, S.; Kuroki, R.; Arakawa, T.; Tokunaga, M. Residue 134 determines the dimer-tetramer assembly of nucleoside diphosphate kinase from moderately halophilic bacteria (2008), FEBS Lett., 582, 1049-1054.
[Carrera 2007] Carrera, M.; Canas, B.; Pineiro, C.; Vazquez, J.; Gallardo, J.M. De novo mass spectrometry sequencing and characterization of species-specific peptides from nucleoside diphosphate kinase B for the classification of commercial fish species belonging to the family Merlucciidae (2007), J. Proteome Res., 6, 3070-3080.
[Kolli 2008] Kolli, B.K.; Kostal, J.; Zaborina, O.; Chakrabarty, A.M.; Chang, K.P. Leishmania-released nucleoside diphosphate kinase prevents ATP-mediated cytolysis of macrophages (2008), Mol. Biochem. Parasitol., 158, 163-175.
[Wieland 2007] Wieland, T. Interaction of nucleoside diphosphate kinase B with heterotrimeric G protein betagamma dimers: consequences on G protein activation and stability (2007), Naunyn Schmiedebergs Arch. Pharmacol., 374, 373-383.
[Tokunaga 2008b] Tokunaga, H.; Arakawa, T.; Tokunaga, M. Engineering of halophilic enzymes: two acidic amino acid residues at the carboxy-terminal region confer halophilic characteristics to Halomonas and Pseudomonas nucleoside diphosphate kinases (2008), Protein Sci., 17, 1603-1610.
[Moynie 2007b] Moynie, L.; Giraud, M.; Georgescauld, F.; Lascu, I.; Dautant, A. The structure of the Escherichia coli nucleoside diphosphate kinase reveals a new quaternary architecture for this enzyme family (2007), Proteins, 67, 755-765.
[Hetmann 2009] Hetmann, A.; Kowalczyk, S. Nucleoside diphosphate kinase isoforms regulated by phytochrome A isolated from oat coleoptiles (2009), Acta Biochim. Pol., 56, 143-153.
[Tonoli 2009] Tonoli, C.C.; Vieira, P.S.; Ward, R.J.; Arni, R.K.; de Oliveira, A.H.; Murakami, M.T. Production, purification, crystallization and preliminary X-ray diffraction studies of the nucleoside diphosphate kinase b from Leishmania major (2009), Acta Crystallogr. Sect. F, 65, 1116-1119.
[Schlattner 2009] Schlattner, U.; Tokarska-Schlattner, M.; Ramirez, S.; Brueckner, A.; Kay, L.; Polge, C.; Epand, R.F.; Lee, R.M.; Lacombe, M.L.; Epand, R.M. Mitochondrial kinases and their molecular interaction with cardiolipin (2009), Biochim. Biophys. Acta, 1788, 2032-2047.
[Yamamura 2009] Yamamura, A.; Ichimura, T.; Kamekura, M.; Mizuki, T.; Usami, R.; Makino, T.; Ohtsuka, J.; Miyazono, K.; Okai, M.; Nagata, K.; Tanokura, M. Molecular mechanism of distinct salt-dependent enzyme activity of two halophilic nucleoside diphosphate kinases (2009), Biophys. J., 96, 4692-4700.
[Jeudy 2009] Jeudy, S.; Lartigue, A.; Claverie, J.M.; Abergel, C. Dissecting the unique nucleotide specificity of mimivirus nucleoside diphosphate kinase (2009), J. Virol., 83, 7142-7150.
[Misra 2009] Misra, G.; Aggarwal, A.; Dube, D.; Zaman, M.S.; Singh, Y.; Ramachandran, R. Crystal structure of the Bacillus anthracis nucleoside diphosphate kinase and its characterization reveals an enzyme adapted to perform under stress conditions (2009), Proteins, 76, 496-506.
[Ishibashi 2012] Ishibashi, M.; Uchino, M.; Arai, S.; Kuroki, R.; Arakawa, T.; Tokunaga, M. Reduction of salt-requirement of halophilic nucleoside diphosphate kinase by engineering S-S bond (2012), Arch. Biochem. Biophys., 525, 47-52.
[Kihara 2011] Kihara, A.; Saburi, W.; Wakuta, S.; Kim, M.H.; Hamada, S.; Ito, H.; Imai, R.; Matsui, H. Physiological and biochemical characterization of three nucleoside diphosphate kinase isozymes from rice (Oryza sativa L.) (2011), Biosci. Biotechnol. Biochem., 75, 1740-1745.
[Tokunaga 2010] Tokunaga, H.; Izutsu, K.; Arai, S.; Yonezawa, Y.; Kuroki, R.; Arakawa, T.; Tokunaga, M. Dimer-tetramer assembly of nucleoside diphosphate kinase from moderately halophilic bacterium Chromohalobacter salexigens DSM3043: Both residues 134 and 136 are critical for the tetramer assembly (2010), Enzyme Microb. Technol., 46, 129-135.
[Haque 2010] Haque, M.E.; Yoshida, Y.; Hasunuma, K. ROS resistance in Pisum sativum cv. Alaska: the involvement of nucleoside diphosphate kinase in oxidative stress responses via the regulation of antioxidants (2010), Planta, 232, 367-382.
[Sun 2010] Sun, J.; Wang, X.; Lau, A.; Liao, T.Y.; Bucci, C.; Hmama, Z. Mycobacterial nucleoside diphosphate kinase blocks phagosome maturation in murine RAW 264.7 macrophages (2010), PLoS ONE, 5, e8769.
[Georgescauld 2013] Georgescauld, F.; Moynie, L.; Habersetzer, J.; Cervoni, L.; Mocan, I.; Borza, T.; Harris, P.; Dautant, A.; Lascu, I. Intersubunit ionic interactions stabilize the nucleoside diphosphate kinase of Mycobacterium tuberculosis (2013), PLoS ONE, 8, e57867.
[Arai 2012] Arai, S.; Yonezawa, Y.; Okazaki, N.; Matsumoto, F.; Tamada, T.; Tokunaga, H.; Ishibashi, M.; Blaber, M.; Tokunaga, M.; Kuroki, R. A structural mechanism for dimeric to tetrameric oligomer conversion in Halomonas sp. nucleoside diphosphate kinase (2012), Protein Sci., 21, 498-510.
[Ishibashi 2013] Ishibashi, M.; Hayashi, T.; Yoshida, C.; Tokunaga, M. Increase of salt dependence of halophilic nucleoside diphosphate kinase caused by a single amino acid substitution (2013), Extremophiles, 17, 585-591.
[Ishibashi 2004] Ishibashi, M.; Arakawa, T.; Tokunaga, M. Facilitated folding and subunit assembly in Escherichia coli and in vitro of nucleoside diphosphate kinase from extremely halophilic archaeon conferred by amino-terminal extension containing hexa-His-tag (2004), FEBS Lett., 570, 87-92.
[Ishibashi 2009] Ishibashi, M.; Iwasa, T.; Kumeda, K.; Arakawa, T.; Tokunaga, M. Effects of mutations at Gly114 on the stability and refolding of Haloarchaeal nucleoside diphosphate kinase in low salt solution (2009), Int. J. Biol. Macromol., 44, 361-364.
[Lopez-Zavala 2014] Lopez-Zavala, A.A.; Quintero-Reyes, I.E.; Carrasco-Miranda, J.S.; Stojanoff, V.; Weichsel, A.; Rudino-Pinera, E.; Sotelo-Mundo, R.R. Structure of nucleoside diphosphate kinase from pacific shrimp (Litopenaeus vannamei) in binary complexes with purine and pyrimidine nucleoside diphosphates (2014), Acta Crystallogr. Sect. F, 70, 1150-1154.
[Georgescauld 2014] Georgescauld, F.; Moynie, L.; Habersetzer, J.; Dautant, A. Structure of Mycobacterium tuberculosis nucleoside diphosphate kinase R80N mutant in complex with citrate (2014), Acta Crystallogr. Sect. F, 70, 40-43.
[Pereira 2014] Pereira, C.A.; Reigada, C.; Saye, M.; Digirolamo, F.A.; Miranda, M.R. Cytosolic Trypanosoma cruzi nucleoside diphosphate kinase generates large granules that depend on its quaternary structure (2014), Exp. Parasitol., 142, 43-50.
[Tokunaga 2014] Tokunaga, H.; Arakawa, T.; Tokunaga, M. Cys139Ser mutation in dimeric nucleoside diphosphate kinase generates catalytically competent monomer (2014), Int. J. Biol. Macromol., 66, 66-73.
[Hu 2015] Hu, Y.; Feng, F.; Liu, Y. Structural and functional characterization of Acinetobacter baumannii nucleoside diphosphate kinase (2015), Prog. Biochem. Biophys., 42, 260-267.
[Qian 2014] Qian, L.; Liu, X. Purification, characterization and structure of nucleoside diphosphate kinase from Drosophila melanogaster (2014), Protein Expr. Purif., 103, 48-55.
[Yonezawa 2015] Yonezawa, Y.; Nagayama, A.; Tokunaga, H.; Ishibashi, M.; Arai, S.; Kuroki, R.; Watanabe, K.; Arakawa, T.; Tokunaga, M. Nucleoside diphosphate kinase from psychrophilic Pseudoalteromonas sp. AS-131 isolated from antarctic ocean (2015), Protein J., 34, 275-283.
[Hu 2019] Hu, Y.; Jia, X.; Lu, Z.; Han, L. Characterization of crystal structure and key residues of Aspergillus fumigatus nucleoside diphosphate kinase (2019), Biochem. Biophys. Res. Commun., 511, 148-153 .
[Nguyen 2020] Nguyen, S.; Jovcevski, B.; Pukala, T.L.; Bruning, J.B. Nucleoside selectivity of Aspergillus fumigatus nucleoside-diphosphate kinase (2020), FEBS J., 288, 2398-2417 .
[Los Milagros Camara 2017] Los Milagros Camara, M.; Bouvier, L.; Reigada, C.; Digirolamo, F.A.; Saye, M.; Pereira, C.A. A novel stage-specific glycosomal nucleoside diphosphate kinase from Trypanosoma cruzi (2017), Folia Parasitol., 64, 0006 .
[Wang 2018] Wang, Z.; Ge, J.Q.; Chen, H.; Cheng, X.; Yang, Y.; Li, J.; Whitworth, R.J.; Chen, M.S. An insect nucleoside diphosphate kinase (NDK) functions as an effector protein in wheat - Hessian fly interactions (2018), Insect Biochem. Mol. Biol., 100, 30-38 .
[Lim 2020] Lim, S.; Park, B.; Kim, D.; Park, S.; Yang, J.; Jung, J.; Lee, J.; Lee, J. Cloning and functional characterization of dihydroflavonol 4-reductase gene involved in anthocyanin biosynthesis of chrysanthemum (2020), Int. J. Mol. Sci., 21, 1-17 .
[Liu 2017] Liu, P.F.; Liu, Q.H.; Wu, Y.; Huang, J. Increased nucleoside diphosphate kinase activity induces white spot syndrome virus infection in Litopenaeus vannamei (2017), PLoS ONE, 12, e0175741 .
[Yamaguchi 2016] Yamaguchi, N.; Yoshinaga, M.; Kamino, K.; Ueki, T. Vanadium-binding ability of nucleoside diphosphate kinase from the vanadium-rich fan worm, Pseudopotamilla occelata (2016), Zool. Sci., 33, 266-271 .